Causal activity model. Organism: Saccharomyces cerevisiae S288C.

1. activity of CPX-1267 [PMID 23418575]
   occurs in: nucleus [PMID 23418575]

Gene products: CPX-1267

Model: CPX-1267